TRAPPC2B (trafficking protein particle complex subunit 2B)
Homo sapiens, CollecTRI2

Regulator class: candidate transcription cofactor
Content: signed links from curated resources and from text mining of abstracts (ExTRI2); counts in brackets are statements of an increase or a decrease

Repressed targets (2):
- MYC (MYC proto-oncogene, bHLH transcription factor): ExTRI2 (0 up, 2 down); PMID 11134351, 24098805
- LHB (luteinizing hormone subunit beta): ExTRI2 (0 up, 3 down); PMID 12700240
